A compound

Properties
- Formula: C17H12O7
- Exact mass: 328.0583
- Mol weight: 328.27

Reactions
- Aflatoxin B1 + Oxygen + NADPH + H+ <=> this compound + H2O + NADP+ (R09408, EC 1.14.14.1, 1.14.14.-)
- this compound + Glutathione <=> Aflatoxin B1exo-8,9-epoxide-GSH (R09409, EC 2.5.1.18)
- this compound + H2O <=> Aflatoxin B1 diol (R09410, EC 3.3.2.9)

Pathways
- Metabolism of xenobiotics by cytochrome P450 (map00980)
- Chemical carcinogenesis - DNA adducts (map05204)

Networks
- DNA adduct formation (cancer) (nt06250)

Classification
- Lipids > PK  Polyketides > PK10 Aflatoxins and related substances

The compound described above: Aflatoxin B1-exo-8,9-epoxide
KEGG compound C19586
Also called: 2,3-Epoxyaflatoxin B1

Cross-references
- CAS: 42583-46-0
- PubChem: 124490258
- ChEBI: 30725
